Dextran Sulfate (part 2 of 16)
Mus musculus, Comparative Toxicogenomics Database, MeSH D016264

- [titanium dioxide co-treated with Azoxymethane co-treated with Dextran Sulfate] results in decreased expression of ANO1 mRNA (PMID 29950665)
- evodiamine inhibits the reaction [Dextran Sulfate results in increased expression of ANO10 protein] (PMID 35362542)
- [titanium dioxide co-treated with Azoxymethane co-treated with Dextran Sulfate] results in increased expression of ANO10 mRNA (PMID 29950665)
- [titanium dioxide co-treated with Azoxymethane co-treated with Dextran Sulfate] results in decreased expression of ANO6 mRNA (PMID 29950665)
- [titanium dioxide co-treated with Azoxymethane co-treated with Dextran Sulfate] results in increased expression of ANO7 mRNA (PMID 29950665)
- [titanium dioxide co-treated with Azoxymethane co-treated with Dextran Sulfate] results in increased expression of ANO9 mRNA (PMID 29950665)
- [titanium dioxide co-treated with Azoxymethane co-treated with Dextran Sulfate] results in decreased expression of ANXA1 mRNA (PMID 29950665)
- [titanium dioxide co-treated with Azoxymethane co-treated with Dextran Sulfate] results in increased expression of ANXA4 mRNA (PMID 29950665)
- [Cadmium co-treated with Dextran Sulfate] results in increased expression of AOC1 protein (PMID 32711312)
- [titanium dioxide co-treated with Azoxymethane co-treated with Dextran Sulfate] results in decreased expression of AP1M1 mRNA (PMID 29950665)
- Erianin inhibits the reaction [Dextran Sulfate results in decreased expression of AP1S1 protein] (PMID 32272095)
- evodiamine inhibits the reaction [Dextran Sulfate results in decreased expression of AP3M1 protein] (PMID 35362542)
- APC affects the susceptibility to Dextran Sulfate (PMID 16049979)
- APC protein affects the susceptibility to Dextran Sulfate (PMID 26262998, 30188895)
- [APC protein affects the susceptibility to Dextran Sulfate] which affects the activity of MPO protein (PMID 26262998)
- [APC protein affects the susceptibility to Dextran Sulfate] which results in increased chemical synthesis of PTEN protein modified form (PMID 26262998)
- PDE4B protein affects the reaction [APC protein affects the susceptibility to Dextran Sulfate] (PMID 30188895)
- resorcinol inhibits the reaction [[APC protein affects the susceptibility to Dextran Sulfate] which affects the activity of MPO protein] (PMID 26262998)
- resorcinol inhibits the reaction [[APC protein affects the susceptibility to Dextran Sulfate] which results in increased chemical synthesis of PTEN protein modified form] (PMID 26262998)
- [titanium dioxide co-treated with Azoxymethane co-treated with Dextran Sulfate] results in decreased expression of APLN mRNA (PMID 29950665)
- [Dextran Sulfate co-treated with bisphenol A] results in decreased expression of APOA2 protein (PMID 35999755)
- [Dextran Sulfate co-treated with bisphenol A] results in increased expression of APOA4 protein (PMID 35999755)
- Erianin inhibits the reaction [Dextran Sulfate results in decreased expression of APOA4 protein] (PMID 32272095)
- [titanium dioxide co-treated with Azoxymethane co-treated with Dextran Sulfate] results in increased expression of APOB mRNA (PMID 29950665)
- [Dextran Sulfate co-treated with bisphenol A] results in increased expression of APOC2 protein (PMID 35999755)
- Erianin inhibits the reaction [Dextran Sulfate results in increased expression of APOE protein] (PMID 32272095)
- evodiamine inhibits the reaction [Dextran Sulfate results in decreased expression of APOE protein] (PMID 35362542)
- evodiamine inhibits the reaction [Dextran Sulfate results in decreased expression of APOL10A protein] (PMID 35362542)
- [titanium dioxide co-treated with Azoxymethane co-treated with Dextran Sulfate] results in decreased expression of APP mRNA (PMID 29950665)
- evodiamine inhibits the reaction [Dextran Sulfate results in increased expression of APPL2 protein] (PMID 35362542)
- [titanium dioxide co-treated with Azoxymethane co-treated with Dextran Sulfate] results in increased expression of AQP1 mRNA (PMID 29950665)
- [titanium dioxide co-treated with Azoxymethane co-treated with Dextran Sulfate] results in increased expression of AQP11 mRNA (PMID 29950665)
- [titanium dioxide co-treated with Azoxymethane co-treated with Dextran Sulfate] results in decreased expression of AQP2 mRNA (PMID 29950665)
- [titanium dioxide co-treated with Azoxymethane co-treated with Dextran Sulfate] results in decreased expression of AQP3 mRNA (PMID 29950665)
- [titanium dioxide co-treated with Azoxymethane co-treated with Dextran Sulfate] results in increased expression of AQP8 mRNA (PMID 29950665)
- [titanium dioxide co-treated with Azoxymethane co-treated with Dextran Sulfate] results in decreased expression of AQP9 mRNA (PMID 29950665)
- [titanium dioxide co-treated with Azoxymethane co-treated with Dextran Sulfate] results in decreased expression of AR mRNA (PMID 29950665)
- evodiamine inhibits the reaction [Dextran Sulfate results in decreased expression of ARFGAP2 protein] (PMID 35362542)
- [Azoxymethane co-treated with Dextran Sulfate] results in increased expression of ARG1 mRNA (PMID 25026504)
- [Azoxymethane co-treated with Dextran Sulfate] results in increased expression of ARG1 protein (PMID 25026504)
- BCL6 protein inhibits the reaction [Dextran Sulfate results in decreased expression of ARG1 mRNA] (PMID 38164749)
- BCL6 protein inhibits the reaction [Dextran Sulfate results in decreased expression of ARG1 protein] (PMID 38164749)
- IRF4 protein inhibits the reaction [BCL6 protein inhibits the reaction [Dextran Sulfate results in decreased expression of ARG1 mRNA]] (PMID 38164749)
- IRF4 protein inhibits the reaction [BCL6 protein inhibits the reaction [Dextran Sulfate results in decreased expression of ARG1 protein]] (PMID 38164749)
- IRF4 protein promotes the reaction [Dextran Sulfate results in decreased expression of ARG1 mRNA] (PMID 38164749)
- IRF4 protein promotes the reaction [Dextran Sulfate results in decreased expression of ARG1 protein] (PMID 38164749)
- isoliquiritigenin inhibits the reaction [[Azoxymethane co-treated with Dextran Sulfate] results in increased expression of ARG1 mRNA] (PMID 25026504)
- isoliquiritigenin inhibits the reaction [[Azoxymethane co-treated with Dextran Sulfate] results in increased expression of ARG1 protein] (PMID 25026504)
- [titanium dioxide co-treated with Azoxymethane co-treated with Dextran Sulfate] results in decreased expression of ARHGAP15 mRNA (PMID 29950665)
- [titanium dioxide co-treated with Azoxymethane co-treated with Dextran Sulfate] results in increased expression of ARHGAP20 mRNA (PMID 29950665)
- [titanium dioxide co-treated with Azoxymethane co-treated with Dextran Sulfate] results in decreased expression of ARHGAP25 mRNA (PMID 29950665)
- [titanium dioxide co-treated with Azoxymethane co-treated with Dextran Sulfate] results in increased expression of ARHGAP40 mRNA (PMID 29950665)
- [titanium dioxide co-treated with Azoxymethane co-treated with Dextran Sulfate] results in decreased expression of ARHGDIB mRNA (PMID 29950665)
- [titanium dioxide co-treated with Azoxymethane co-treated with Dextran Sulfate] results in decreased expression of ARHGEF1 mRNA (PMID 29950665)
- [titanium dioxide co-treated with Azoxymethane co-treated with Dextran Sulfate] results in increased expression of ARHGEF12 mRNA (PMID 29950665)
- [titanium dioxide co-treated with Azoxymethane co-treated with Dextran Sulfate] results in decreased expression of ARHGEF6 mRNA (PMID 29950665)
- evodiamine inhibits the reaction [Dextran Sulfate results in decreased expression of ARL3 protein] (PMID 35362542)
- [Dextran Sulfate co-treated with bisphenol A] results in decreased expression of ARPC3 protein (PMID 35999755)
- evodiamine inhibits the reaction [Dextran Sulfate results in increased expression of ARPC5 protein] (PMID 35362542)
- [Benzo(a)pyrene co-treated with Dextran Sulfate] results in increased expression of ARRB2 mRNA (PMID 26271895)
- [titanium dioxide co-treated with Azoxymethane co-treated with Dextran Sulfate] results in decreased expression of ASB2 mRNA (PMID 29950665)
- [titanium dioxide co-treated with Azoxymethane co-treated with Dextran Sulfate] results in increased expression of ASIC4 mRNA (PMID 29950665)
- 2-methyl-2H-pyrazole-3-carboxylic acid (2-methyl-4-o-tolylazophenyl)amide inhibits the reaction [alpinetin promotes the reaction [Dextran Sulfate results in increased expression of ATG5 mRNA]] (PMID 31676321)
- 6-formylindolo(3,2-b)carbazole promotes the reaction [Dextran Sulfate results in increased expression of ATG5 mRNA] (PMID 31676321)
- alpinetin promotes the reaction [Dextran Sulfate results in increased expression of ATG5 mRNA] (PMID 31676321)
- ATG5 protein affects the reaction [HU 308 inhibits the reaction [[Dextran Sulfate co-treated with Lipopolysaccharides] results in increased cleavage of CASP1 protein]] (PMID 27611972)
- ATG5 protein affects the reaction [HU 308 inhibits the reaction [[Dextran Sulfate co-treated with Lipopolysaccharides] results in increased secretion of IL1B protein]] (PMID 27611972)
- [Dietary Fats co-treated with Dextran Sulfate] results in decreased expression of ATG5 mRNA (PMID 35439472)
- Leucine inhibits the reaction [alpinetin promotes the reaction [Dextran Sulfate results in increased expression of ATG5 mRNA]] (PMID 31676321)
- obeticholic acid inhibits the reaction [[Dietary Fats co-treated with Dextran Sulfate] results in decreased expression of ATG5 mRNA] (PMID 35439472)
- 2-methyl-2H-pyrazole-3-carboxylic acid (2-methyl-4-o-tolylazophenyl)amide inhibits the reaction [alpinetin promotes the reaction [Dextran Sulfate results in increased expression of ATG7 mRNA]] (PMID 31676321)
- 6-formylindolo(3,2-b)carbazole promotes the reaction [Dextran Sulfate results in increased expression of ATG7 mRNA] (PMID 31676321)
- alpinetin promotes the reaction [Dextran Sulfate results in increased expression of ATG7 mRNA] (PMID 31676321)
- Leucine inhibits the reaction [alpinetin promotes the reaction [Dextran Sulfate results in increased expression of ATG7 mRNA]] (PMID 31676321)
- [titanium dioxide co-treated with Azoxymethane co-treated with Dextran Sulfate] results in decreased expression of ATP10A mRNA (PMID 29950665)
- [titanium dioxide co-treated with Azoxymethane co-treated with Dextran Sulfate] results in increased expression of ATP11B mRNA (PMID 29950665)
- [titanium dioxide co-treated with Azoxymethane co-treated with Dextran Sulfate] results in decreased expression of ATP12A mRNA (PMID 29950665)
- [titanium dioxide co-treated with Azoxymethane co-treated with Dextran Sulfate] results in increased expression of ATP1A1 mRNA (PMID 29950665)
- [titanium dioxide co-treated with Azoxymethane co-treated with Dextran Sulfate] results in increased expression of ATP1A3 mRNA (PMID 29950665)
- [titanium dioxide co-treated with Azoxymethane co-treated with Dextran Sulfate] results in decreased expression of ATP1A4 mRNA (PMID 29950665)
- [titanium dioxide co-treated with Azoxymethane co-treated with Dextran Sulfate] results in increased expression of ATP1B1 mRNA (PMID 29950665)
- [titanium dioxide co-treated with Azoxymethane co-treated with Dextran Sulfate] results in decreased expression of ATP1B3 mRNA (PMID 29950665)
- [titanium dioxide co-treated with Azoxymethane co-treated with Dextran Sulfate] results in decreased expression of ATP2A1 mRNA (PMID 29950665)
- [titanium dioxide co-treated with Azoxymethane co-treated with Dextran Sulfate] results in increased expression of ATP2A3 mRNA (PMID 29950665)
- [titanium dioxide co-treated with Azoxymethane co-treated with Dextran Sulfate] results in increased expression of ATP2B1 mRNA (PMID 29950665)
- [titanium dioxide co-treated with Azoxymethane co-treated with Dextran Sulfate] affects the expression of ATP2C2 mRNA (PMID 29950665)
- [titanium dioxide co-treated with Azoxymethane co-treated with Dextran Sulfate] results in increased expression of ATP4B mRNA (PMID 29950665)
- evodiamine inhibits the reaction [Dextran Sulfate results in decreased expression of ATP5MF protein] (PMID 35362542)
- [titanium dioxide co-treated with Azoxymethane co-treated with Dextran Sulfate] results in increased expression of ATP6V0A2 mRNA (PMID 29950665)
- [titanium dioxide co-treated with Azoxymethane co-treated with Dextran Sulfate] results in decreased expression of ATP6V0A4 mRNA (PMID 29950665)
- evodiamine inhibits the reaction [Dextran Sulfate results in decreased expression of ATP6V0C protein] (PMID 35362542)
- evodiamine inhibits the reaction [Dextran Sulfate results in increased expression of ATP6V0D1 protein] (PMID 35362542)
- [titanium dioxide co-treated with Azoxymethane co-treated with Dextran Sulfate] results in decreased expression of ATP6V0D2 mRNA (PMID 29950665)
- [titanium dioxide co-treated with Azoxymethane co-treated with Dextran Sulfate] results in increased expression of ATP6V1E2 mRNA (PMID 29950665)
- evodiamine inhibits the reaction [Dextran Sulfate results in decreased expression of ATP6V1F protein] (PMID 35362542)
- [titanium dioxide co-treated with Azoxymethane co-treated with Dextran Sulfate] results in decreased expression of ATP6V1G3 mRNA (PMID 29950665)
- [titanium dioxide co-treated with Azoxymethane co-treated with Dextran Sulfate] results in decreased expression of ATP7A mRNA (PMID 29950665)
- [titanium dioxide co-treated with Azoxymethane co-treated with Dextran Sulfate] results in increased expression of ATP8B1 mRNA (PMID 29950665)
- [titanium dioxide co-treated with Azoxymethane co-treated with Dextran Sulfate] results in decreased expression of ATP8B2 mRNA (PMID 29950665)
- [titanium dioxide co-treated with Azoxymethane co-treated with Dextran Sulfate] results in decreased expression of AVPR1A mRNA (PMID 29950665)
- [titanium dioxide co-treated with Azoxymethane co-treated with Dextran Sulfate] results in decreased expression of AVPR1B mRNA (PMID 29950665)
- [titanium dioxide co-treated with Azoxymethane co-treated with Dextran Sulfate] results in increased expression of AVPR2 mRNA (PMID 29950665)
- celastrol inhibits the reaction [[Dextran Sulfate co-treated with Azoxymethane] results in increased expression of AXIN2 mRNA] (PMID 31715269)
- celastrol inhibits the reaction [[Dextran Sulfate co-treated with Azoxymethane] results in increased expression of AXIN2 protein] (PMID 31715269)
- [Dextran Sulfate co-treated with Azoxymethane] results in increased expression of AXIN2 mRNA (PMID 31715269)
- [Dextran Sulfate co-treated with Azoxymethane] results in increased expression of AXIN2 protein (PMID 31715269)
- [titanium dioxide co-treated with Azoxymethane co-treated with Dextran Sulfate] results in increased expression of B3GNT3 mRNA (PMID 29950665)
- Erianin inhibits the reaction [Dextran Sulfate results in decreased expression of B3GNT7 protein] (PMID 32272095)
- evodiamine inhibits the reaction [Dextran Sulfate results in increased expression of B3GNT7 protein] (PMID 35362542)
- [titanium dioxide co-treated with Azoxymethane co-treated with Dextran Sulfate] results in decreased expression of B3GNT8 mRNA (PMID 29950665)
- [titanium dioxide co-treated with Azoxymethane co-treated with Dextran Sulfate] results in increased expression of BAAT mRNA (PMID 29950665)
- Erianin inhibits the reaction [Dextran Sulfate results in decreased expression of BANF1 protein] (PMID 32272095)
- evodiamine inhibits the reaction [Dextran Sulfate results in increased expression of BANF1 protein] (PMID 35362542)
- daphnetin inhibits the reaction [Dextran Sulfate results in increased expression of BAX protein] (PMID 37209277)
- flavokawain B inhibits the reaction [Dextran Sulfate results in increased cleavage of BAX protein] (PMID 38583725)
- flavokawain B inhibits the reaction [Dextran Sulfate results in increased expression of BAX protein] (PMID 38583725)
- [RASSF1 gene mutant form results in increased susceptibility to Dextran Sulfate] which results in increased expression of BAX mRNA (PMID 24146755)
- [RASSF1 gene mutant form results in increased susceptibility to Dextran Sulfate] which results in increased expression of BAX protein (PMID 24146755)
- [Chlorpyrifos co-treated with Dextran Sulfate] results in decreased activity of BCHE protein (PMID 31226429, 31807802)
- Aspirin inhibits the reaction [[Azoxymethane co-treated with Dextran Sulfate] results in increased expression of BCL2 protein] (PMID 25449198)
- [Azoxymethane co-treated with Dextran Sulfate] results in increased expression of BCL2 protein (PMID 25449198)
- Camptothecin inhibits the reaction [[Azoxymethane co-treated with Dextran Sulfate] results in increased expression of BCL2 protein] (PMID 25449198)
- daphnetin inhibits the reaction [Dextran Sulfate results in decreased expression of BCL2 protein] (PMID 37209277)
- flavokawain B inhibits the reaction [Dextran Sulfate results in decreased expression of BCL2 protein] (PMID 38583725)
- Plant Extracts inhibits the reaction [[Azoxymethane co-treated with Dextran Sulfate] results in increased expression of BCL2 protein] (PMID 25449198)
- BCL6 protein inhibits the reaction [Dextran Sulfate results in decreased expression of and results in decreased secretion of IL10 protein] (PMID 38164749)
- BCL6 protein inhibits the reaction [Dextran Sulfate results in decreased expression of MRC1 mRNA] (PMID 38164749)
- BCL6 protein inhibits the reaction [Dextran Sulfate results in decreased expression of MRC1 protein] (PMID 38164749)
- BCL6 protein inhibits the reaction [Dextran Sulfate results in increased expression of and results in increased secretion of IL1B protein] (PMID 38164749)
- BCL6 protein inhibits the reaction [Dextran Sulfate results in increased expression of and results in increased secretion of IL6 protein] (PMID 38164749)
- BCL6 protein inhibits the reaction [Dextran Sulfate results in increased expression of and results in increased secretion of TNF protein] (PMID 38164749)
- BCL6 protein inhibits the reaction [Dextran Sulfate results in increased expression of CD86 mRNA] (PMID 38164749)
- BCL6 protein inhibits the reaction [Dextran Sulfate results in increased expression of CD86 protein] (PMID 38164749)
- BCL6 protein inhibits the reaction [Dextran Sulfate results in increased expression of NOS2 mRNA] (PMID 38164749)
- BCL6 protein inhibits the reaction [Dextran Sulfate results in increased expression of NOS2 protein] (PMID 38164749)
- BCL6 protein inhibits the reaction [Dextran Sulfate results in increased phosphorylation of JAK2 protein] (PMID 38164749)
- BCL6 protein inhibits the reaction [Dextran Sulfate results in increased phosphorylation of STAT3 protein] (PMID 38164749)
- IRF4 protein inhibits the reaction [BCL6 protein inhibits the reaction [Dextran Sulfate results in decreased expression of and results in decreased secretion of IL10 protein]] (PMID 38164749)
- IRF4 protein inhibits the reaction [BCL6 protein inhibits the reaction [Dextran Sulfate results in decreased expression of MRC1 mRNA]] (PMID 38164749)
- IRF4 protein inhibits the reaction [BCL6 protein inhibits the reaction [Dextran Sulfate results in decreased expression of MRC1 protein]] (PMID 38164749)
- IRF4 protein inhibits the reaction [BCL6 protein inhibits the reaction [Dextran Sulfate results in increased expression of and results in increased secretion of IL1B protein]] (PMID 38164749)
- IRF4 protein inhibits the reaction [BCL6 protein inhibits the reaction [Dextran Sulfate results in increased expression of and results in increased secretion of IL6 protein]] (PMID 38164749)
- IRF4 protein inhibits the reaction [BCL6 protein inhibits the reaction [Dextran Sulfate results in increased expression of and results in increased secretion of TNF protein]] (PMID 38164749)
- IRF4 protein inhibits the reaction [BCL6 protein inhibits the reaction [Dextran Sulfate results in increased expression of CD86 mRNA]] (PMID 38164749)
- IRF4 protein inhibits the reaction [BCL6 protein inhibits the reaction [Dextran Sulfate results in increased expression of CD86 protein]] (PMID 38164749)
- IRF4 protein inhibits the reaction [BCL6 protein inhibits the reaction [Dextran Sulfate results in increased expression of NOS2 mRNA]] (PMID 38164749)
- IRF4 protein inhibits the reaction [BCL6 protein inhibits the reaction [Dextran Sulfate results in increased expression of NOS2 protein]] (PMID 38164749)
- [titanium dioxide co-treated with Azoxymethane co-treated with Dextran Sulfate] results in decreased expression of BDKRB1 mRNA (PMID 29950665)
- [titanium dioxide co-treated with Azoxymethane co-treated with Dextran Sulfate] results in decreased expression of BDKRB2 mRNA (PMID 29950665)
- 2-methyl-2H-pyrazole-3-carboxylic acid (2-methyl-4-o-tolylazophenyl)amide inhibits the reaction [[Dextran Sulfate co-treated with alpinetin] results in increased expression of BECN1 protein] (PMID 31676321)
- CNR2 protein affects the reaction [[Dextran Sulfate co-treated with Lipopolysaccharides] results in increased expression of BECN1 protein] (PMID 27611972)
- [Dextran Sulfate co-treated with 6-formylindolo(3,2-b)carbazole] results in increased expression of BECN1 protein (PMID 31676321)
- [Dextran Sulfate co-treated with alpinetin] results in increased expression of BECN1 protein (PMID 31676321)
- [Dextran Sulfate co-treated with Lipopolysaccharides] results in increased expression of BECN1 protein (PMID 27611972)
- [HU 308 co-treated with Dextran Sulfate] affects the expression of BECN1 protein (PMID 27611972)
- HU 308 promotes the reaction [[Dextran Sulfate co-treated with Lipopolysaccharides] results in increased expression of BECN1 protein] (PMID 27611972)
- Leucine inhibits the reaction [[Dextran Sulfate co-treated with alpinetin] results in increased expression of BECN1 protein] (PMID 31676321)
- Nicotine promotes the reaction [Dextran Sulfate results in increased expression of BECN1 protein] (PMID 31926917)
- [titanium dioxide co-treated with Azoxymethane co-treated with Dextran Sulfate] results in increased expression of BEST1 mRNA (PMID 29950665)
- [titanium dioxide co-treated with Azoxymethane co-treated with Dextran Sulfate] results in decreased expression of BGN mRNA (PMID 29950665)
- Aspirin inhibits the reaction [[Azoxymethane co-treated with Dextran Sulfate] results in increased expression of BIRC5 protein] (PMID 25449198)
- [Azoxymethane co-treated with Dextran Sulfate] results in increased expression of BIRC5 protein (PMID 25449198)
- Camptothecin inhibits the reaction [[Azoxymethane co-treated with Dextran Sulfate] results in increased expression of BIRC5 protein] (PMID 25449198)
- Plant Extracts inhibits the reaction [[Azoxymethane co-treated with Dextran Sulfate] results in increased expression of BIRC5 protein] (PMID 25449198)
- [titanium dioxide co-treated with Azoxymethane co-treated with Dextran Sulfate] results in decreased expression of BMP1 mRNA (PMID 29950665)
- [titanium dioxide co-treated with Azoxymethane co-treated with Dextran Sulfate] results in decreased expression of BMP10 mRNA (PMID 29950665)
- [titanium dioxide co-treated with Azoxymethane co-treated with Dextran Sulfate] results in decreased expression of BMP7 mRNA (PMID 29950665)
- [titanium dioxide co-treated with Azoxymethane co-treated with Dextran Sulfate] results in decreased expression of BMPR1B mRNA (PMID 29950665)
- [titanium dioxide co-treated with Azoxymethane co-treated with Dextran Sulfate] results in increased expression of BMPR2 mRNA (PMID 29950665)
- [Dextran Sulfate co-treated with bisphenol A] results in increased expression of BPIFA1 protein (PMID 35999755)
- evodiamine inhibits the reaction [Dextran Sulfate results in decreased expression of BPNT2 protein] (PMID 35362542)
- evodiamine inhibits the reaction [Dextran Sulfate results in increased expression of BRK1 protein] (PMID 35362542)
- [titanium dioxide co-treated with Azoxymethane co-treated with Dextran Sulfate] results in decreased expression of BST1 mRNA (PMID 29950665)
- Erianin inhibits the reaction [Dextran Sulfate results in decreased expression of BTF3L4 protein] (PMID 32272095)
- [titanium dioxide co-treated with Azoxymethane co-treated with Dextran Sulfate] results in increased expression of C1GALT1 mRNA (PMID 29950665)
- [titanium dioxide co-treated with Azoxymethane co-treated with Dextran Sulfate] results in increased expression of C1GALT1C1 mRNA (PMID 29950665)
- [titanium dioxide co-treated with Azoxymethane co-treated with Dextran Sulfate] results in decreased expression of C1QA mRNA (PMID 29950665)
- [titanium dioxide co-treated with Azoxymethane co-treated with Dextran Sulfate] results in decreased expression of C1QB mRNA (PMID 29950665)
- [titanium dioxide co-treated with Azoxymethane co-treated with Dextran Sulfate] results in decreased expression of C1RA mRNA (PMID 29950665)
- [titanium dioxide co-treated with Azoxymethane co-treated with Dextran Sulfate] results in decreased expression of C1S1 mRNA (PMID 29950665)
- [titanium dioxide co-treated with Azoxymethane co-treated with Dextran Sulfate] results in decreased expression of C1S2 mRNA (PMID 29950665)
- [Dextran Sulfate co-treated with bisphenol A] results in increased expression of C3 protein (PMID 35999755)
- evodiamine inhibits the reaction [Dextran Sulfate results in decreased expression of C3 protein] (PMID 35362542)
- [titanium dioxide co-treated with Azoxymethane co-treated with Dextran Sulfate] results in decreased expression of C3 mRNA (PMID 29950665)
- [titanium dioxide co-treated with Azoxymethane co-treated with Dextran Sulfate] results in decreased expression of C3AR1 mRNA (PMID 29950665)
- Erianin inhibits the reaction [Dextran Sulfate results in increased expression of C4B protein] (PMID 32272095)
- [titanium dioxide co-treated with Azoxymethane co-treated with Dextran Sulfate] results in decreased expression of C4B mRNA (PMID 29950665)
- [titanium dioxide co-treated with Azoxymethane co-treated with Dextran Sulfate] results in increased expression of C4BP mRNA (PMID 29950665)
- [Dextran Sulfate co-treated with bisphenol A] results in increased expression of C4BPA protein (PMID 35999755)
- [titanium dioxide co-treated with Azoxymethane co-treated with Dextran Sulfate] results in decreased expression of C5AR1 mRNA (PMID 29950665)
- Erianin inhibits the reaction [Dextran Sulfate results in increased expression of CA3 protein] (PMID 32272095)
- Erianin inhibits the reaction [Dextran Sulfate results in decreased expression of CA4 protein] (PMID 32272095)
- [titanium dioxide co-treated with Azoxymethane co-treated with Dextran Sulfate] results in increased expression of CAB39 mRNA (PMID 29950665)
- [titanium dioxide co-treated with Azoxymethane co-treated with Dextran Sulfate] results in increased expression of CACNA1F mRNA (PMID 29950665)
- [titanium dioxide co-treated with Azoxymethane co-treated with Dextran Sulfate] results in decreased expression of CACNA1S mRNA (PMID 29950665)
- [titanium dioxide co-treated with Azoxymethane co-treated with Dextran Sulfate] results in decreased expression of CALCA mRNA (PMID 29950665)
- [titanium dioxide co-treated with Azoxymethane co-treated with Dextran Sulfate] results in increased expression of CALCB mRNA (PMID 29950665)
- [titanium dioxide co-treated with Azoxymethane co-treated with Dextran Sulfate] results in increased expression of CALM1 mRNA (PMID 29950665)
- [Dextran Sulfate co-treated with bisphenol A] results in decreased expression of CALM2 protein (PMID 35999755)
- [titanium dioxide co-treated with Azoxymethane co-treated with Dextran Sulfate] results in decreased expression of CAMK2G mRNA (PMID 29950665)
- [titanium dioxide co-treated with Azoxymethane co-treated with Dextran Sulfate] results in decreased expression of CAMK4 mRNA (PMID 29950665)
- [titanium dioxide co-treated with Azoxymethane co-treated with Dextran Sulfate] results in decreased expression of CAMKK1 mRNA (PMID 29950665)
- Erianin inhibits the reaction [Dextran Sulfate results in decreased expression of CAPN13 protein] (PMID 32272095)
- evodiamine inhibits the reaction [Dextran Sulfate results in decreased expression of CAR1 protein] (PMID 35362542)
- [titanium dioxide co-treated with Azoxymethane co-treated with Dextran Sulfate] results in increased expression of CAR2 mRNA (PMID 29950665)
- evodiamine inhibits the reaction [Dextran Sulfate results in increased expression of CASK protein] (PMID 35362542)
- 3-methyladenine affects the reaction [[HU 308 co-treated with Dextran Sulfate] affects the cleavage of CASP1 protein] (PMID 27611972)
- CNR2 protein affects the reaction [[Dextran Sulfate co-treated with Lipopolysaccharides] results in increased cleavage of CASP1 protein] (PMID 27611972)
- [Dextran Sulfate co-treated with Lipopolysaccharides] results in increased cleavage of CASP1 protein (PMID 27611972)
- [Dextran Sulfate co-treated with Zearalenone] results in increased expression of CASP1 mRNA (PMID 30270565)
- [Dextran Sulfate co-treated with Zearalenone] results in increased expression of CASP1 protein (PMID 30270565)
- Dextran Sulfate results in increased activity of and results in increased cleavage of CASP1 protein (PMID 37001609)
